Simplified scheme of the HIF signalling pathway
Nonlinear signalling networks and cell-to-cell variability transform external signals into broadly distributed or bimodal responses. Maciej Dobrzyński, et al. J R Soc Interface. 2014 Sep 6;11(98):20140383. PMC4233687, Figure 4

Simplified scheme of the HIF signalling pathway. In both cytoplasm and nucleus (subscript n), HIF-1α can be asparaginyl-hydroxylated (aOH) by factor inhibiting HIF (FIH) and/or prolyl-hydroxylated (pOH) by PHD. Prolyl-hydroxylated HIF-1α is targeted for VHL-mediated degradation, whereas asparaginyl-hydroxylated HIF-1α prevents its transcriptional activity. Under DMOG (or hypoxia), PHD is inactivated, leading to HIF-1α protein stabilization and translocation to the nucleus. HIF-1α, PHD, FIH and VHL can shuttle between the nucleus and cytoplasm. Nuclear HIF-1α dimerizes with HIF-1β, creating a transcriptional complex that can bind to the HIF-response elements (HRE) of the target genes, including that of PHD, leading to upregulation of PHD protein and generating a negative feedback loop. (Online version in colour.)

Candidate Homo sapiens genes, from OCR of the figure and alias matching: ARNT2, ARNT, HIF3A, HIF1A, EPAS1, VHL, SETD2
